Events in order:
1. Molecular initiating event: Deposition of Energy [molecular level]
2. Key event: Increase, Oxidative Stress [molecular level]
3. Key event: Increase, DNA strand breaks [molecular level]
4. Key event: Increased Pro-inflammatory mediators [tissue level]
5. Key event: Altered Stress Response Signaling [molecular level]
6. Key event: Altered, Nitric Oxide Levels [cellular level]
7. Key event: Increase, Endothelial Dysfunction [tissue level]
8. Adverse outcome: Occurrence, Abnormal Vascular Remodeling [organ level]

Causal links:
- Deposition of Energy -> Increase, Oxidative Stress (adjacent, evidence high, quantitative understanding high)
- Deposition of Energy -> Increase, DNA strand breaks (adjacent, evidence high, quantitative understanding high)
- Increase, Oxidative Stress -> Increase, DNA strand breaks (adjacent, evidence high, quantitative understanding moderate)
- Increase, Oxidative Stress -> Altered Stress Response Signaling (adjacent, evidence high, quantitative understanding low)
- Increase, Oxidative Stress -> Increased Pro-inflammatory mediators (adjacent, evidence moderate, quantitative understanding moderate)
- Increase, Oxidative Stress -> Altered, Nitric Oxide Levels (adjacent, evidence moderate, quantitative understanding low)
- Increase, DNA strand breaks -> Altered Stress Response Signaling (adjacent, evidence high, quantitative understanding moderate)
- Increased Pro-inflammatory mediators -> Increase, Endothelial Dysfunction (adjacent, evidence moderate, quantitative understanding low)
- Altered Stress Response Signaling -> Altered, Nitric Oxide Levels (adjacent, evidence moderate, quantitative understanding low)
- Altered Stress Response Signaling -> Increase, Endothelial Dysfunction (adjacent, evidence moderate, quantitative understanding low)
- Altered, Nitric Oxide Levels -> Increase, Endothelial Dysfunction (adjacent, evidence moderate, quantitative understanding low)
- Increase, Endothelial Dysfunction -> Occurrence, Abnormal Vascular Remodeling (adjacent, evidence moderate, quantitative understanding low)
- Deposition of Energy -> Altered, Nitric Oxide Levels (non-adjacent, evidence high, quantitative understanding low)
- Deposition of Energy -> Increase, Endothelial Dysfunction (non-adjacent, evidence moderate, quantitative understanding low)
- Deposition of Energy -> Occurrence, Abnormal Vascular Remodeling (non-adjacent, evidence high, quantitative understanding low)
- Increase, Oxidative Stress -> Increase, Endothelial Dysfunction (non-adjacent, evidence moderate, quantitative understanding low)

Prototypical stressors: Ionizing Radiation

Taxa (evidence): human (high), rat (high), mouse (high), rabbit (low)
Life stages: All life stages (high)
Sex: Unspecific (high)

Name: Deposition of energy leads to abnormal vascular remodeling
Adverse outcome pathway 470, AOP-Wiki
OECD status: WPHA/WNT Endorsed

Abstract:
Cardiovascular disease (CVD) is a leading health risk around the world. While there are many factors contributing to its development, ionizing radiation (IR) exposure has recently been recognized as one of such factors. High-dose exposures, as in the case of patients receiving radiotherapy, are strongly linked to radiation-induced CVD, and growing evidence suggests lower-dose scenarios such as occupational exposures carry somewhat similar risks. Additionally, as space missions are planned beyond the protection of the magnetosphere, mechanistic information about the effects of radiation on the cardiovascular system is essential for developing countermeasures protecting future space travelers. The present qualitative AOP (AOP#470) summarizes the evidence for a progression beginning with the deposition of energy, which occurs in cells during exposure to radiation, and ending with abnormal vascular remodeling. The pathway is initiated by the ionization events stemming from the deposition of energy (MIE: Event #1686). The deposition of energy causes water radiolysis resulting in the creation of reactive oxygen species (ROS) at a rate that outpaces the antioxidant defense system and results in an increase in oxidative stress (KE: Event #1392). The deposition of energy can induce DNA strand breaks (KE: Event #1635) either directly or through damage from ROS. Excessive ROS levels and resulting damage to cellular compartments like DNA in turn alter signaling pathways (KE: Event #2244), increasing levels of pro-inflammatory mediators (KE: Event #1493). Within the vascular wall, activation of certain signaling molecules can alter nitric oxide (NO) levels (KE: Event #2067). All the upstream KEs of the pathway then converge to cause endothelial dysfunction (KE: Event #2068). Modified levels of NO can alter the blood flow within the endothelium resulting in subsequent compensatory abnormal vascular remodeling (AO: Event #2069). Abnormal vascular remodeling is an important precursor for many diverse cardiovascular pathologies and serves as an important marker for CVD. Vascular remodeling can include many structural changes such as increased vessel stiffness, vessel wall thickening, and decreased capillary density. Studies informing this AOP include clinical follow up studies of radiotherapy patients, epidemiological cohort studies of atomic bomb survivors and nuclear plant workers as well as biological studies using mouse and rat models. Knowledge gaps in the evidence evaluation include inconsistencies in NO evaluation, and relatively few studies exploring chronic and low dose exposures as well as a lack of studies focusing on female biology.

Background:
Cardiovascular disease (CVD) includes any health condition affecting the heart and blood vessels. CVD is one of the leading causes of death worldwide, accounting for tens of millions of deaths yearly and surpassed in some countries by only cancer (Bray et al., 2021; Tsao et al., 2022). This class of diseases includes congenital defects, as well as CVDs that can develop throughout life such as peripheral artery disease (PAD), atherosclerosis, coronary artery disease and myocardial infarction. While the progression to a CVD outcome can take significant time, many CVDs are often preceded by much earlier changes to vascular structure. Abnormal vascular remodeling entails various structural changes of existing vasculature arising from cell death, cell migration and changes to the endothelial cell membrane. It is important to note that changes to vascular structure are not inherently detrimental, and the cardiovascular system undergoes continuous adaptation to protect vascular health (Pries et al., 2001; Santamaría et al., 2020; Zakrzewicz et al., 2002). However, certain remodeling can also serve as an important marker and risk factor for future adverse cardiovascular events (Cohn et al., 2004; Van Varik et al., 2012). Changes to vascular structure can be triggered through various perturbations such oxidative stress, inflammation, and alterations to various cellular signaling pathways. Adverse remodeling of the vasculature encompasses structural and functional changes to vessel wall intima-media, elevated stiffness, and decreased lumen diameter which are all predictive of the development of and mortality and morbidity from CVD (Heald et al., 2006; Hodis et al., 1998; Polak et al., 2011; Zieman et al., 2005).
The risk of CVD increases with several factors such as age. There is significant evidence suggesting that environmental factors such as radiation can contribute to the risk of development (Belzile-Dugas & Eisenberg, 2021; Boerma et al., 2016; Francula-Zaninovic & Nola, 2018; Wang et al., 2019). The deposition of energy from radiation exposure is a stochastic event and any part of the human body can be affected, with adverse effects emerging years or decades after the exposure (Boerma et al., 2016; Dörr, 2015; EPRI, 2020; Menezes et al., 2018). The effects of high-dose radiation on the cardiovascular system have been well-characterized while the effects of low-dose exposure are more contended. However, growing evidence suggests that lower doses than previously thought are linked to subsequent adverse cardiovascular outcomes (Boerma et al., 2016; EPRI, 2020; Little et al., 2021; UNSCEAR, 2008). Much of the high-dose data come from follow up studies in radiotherapy patient cohorts who are shown to be at elevated risk for adverse cardiovascular events (Zou et al., 2019). In addition to clinical exposure scenarios, epidemiological studies of occupational exposures and Japanese atomic bomb survivors have also been conducted. Cohort studies of atomic bomb survivors demonstrate various ways in which CVD risk is affected by exposure parameters, including factors such as age at exposure and estimated dose received (Ozasa et al., 2012; Preston et al., 2003; Shimizu et al., 2010; Takahashi et al., 2017). Long-term follow up of individuals exposed in the Chernobyl disaster region also identified statistically significant elevation in CVD risk (Ivanov et al., 2006; Kashcheev et al., 2017). Occupational exposure studies have also been conducted in various countries in an effort to understand the relationship between low-dose chronic exposure and cardiovascular health of nuclear workers (Azizova et al., 2018; Gillies et al., 2017; Zielinski et al., 2009). Occupational exposure studies suggest positive associations between received dose and excessive relative risk of circulatory diseases (Zielinski et al., 2009), CVD mortality (Gillies et al., 2017) and occurrence of ischemic and cerebrovascular disease involving the blood vessels (Azizova et al., 2018).
Beyond earth, space travel presents an additional radiation exposure scenario. With future missions planned beyond low Earth orbit and the protective shield of the magnetosphere, understanding the unique challenges of space radiation is crucial for protection of travelers. In space, radiation is present in the form of high linear energy transfer (LET) particles and high mass, high energy ions (HZE) which indiscriminately impacts the whole body at a low fluence rate (Baker et al., 2011; Durante & Cucinotta, 2008; Norbury et al., 2016). While the present AOP includes an MIE focused on deposition of energy following radiation exposure, it is important to note that the space exposome contains multiple stressors to which space travelers will be exposed simultaneously. Particularly important, in the case of the cardiovascular system, is microgravity. The cardiovascular system is gravity sensitive, with the endothelial layer being responsive to changes in shear stress and blood pressure (Hughson et al., 2018; Maier et al., 2015; Versari et al., 2013). Variation to the pressure gradient throughout the body can also trigger regional adaptations to vascular structure (L. F. Zhang, 2013). While determining a mechanism for an MIE of microgravity has proven challenging, microgravity exposure has been shown to contribute to other KEs in the pathway and evidence from microgravity studies has been included in the weight of evidence (WOE).

Development strategy:
The present AOP (#470) is a part of a broader network that links the deposition of energy with four AOs: abnormal vascular remodeling, bone loss, learning and memory impairment, and cataract formation. The network demonstrates the interconnectivity in mechanisms of non-cancer adverse outcomes for which space travelers are at risk. The development process began with the creation of a preliminary version of the network through narrative review of key literature as well as extensive subject matter expert consultation (Chauhan et al., 2021).
Many KEs were proposed for the preliminary network; however, attention was focused on those deemed most essential for disease progression and which had greatest biological plausibility for connectivity to the rest of the pathway. The preliminary network served as the basis for the next stage of development in which a scoping review methodology was used to collect a WOE and refine KEs and KERs. Details of the methodology are described by Kozbenko et al. 2022 and are summarized below (Kozbenko et al., 2022).
In short, literature collection consisted of structured database searches, followed by prioritization and screening stages. Focused searches were completed for each of the KERs in the pathway using combinations of key words related to involved KEs, as well as an overarching search, collecting all references broadly related to the MIE and AO. Following the literature searches, the results were processed in two stages to determine their inclusion in the pathways WOE. Both stages determined reference relevance according to inclusion and exclusion criteria that had been outlined prior to screening in a PEOE (Population, Exposure, Outcome, and Endpoint) statement.
In the first stage, search results were prioritized using the SWIFT Review software. This software was used to identify the references most closely related to the PEOE statement as determined by the software created tags. The most relevant references identified by SWIFT were then screened by human screeners using screening forms created in Distiller SR. Screening in Distiller was split into title and abstract, full text and data extraction levels and human screeners were instructed to include references according to the same PEOE criteria. Human screeners additionally evaluated references for their demonstration of Bradford Hill criteria. At the end of the process, collected studies were used for the WOE.
The present vascular remodeling AOP was continually refined throughout the screening process based on evidence extracted from the literature. The final pathway includes several KEs previously existing in the AOP-Wiki, these include the deposition of energy (KE #1686), oxidative stress (KE #1392), increased DNA strand breaks (KE #1635) and increased pro-inflammatory mediators (KE #1493). Newly created KEs for this pathway include altered stress response signaling (KE #2244), altered NO levels (KE #2067), increased endothelial dysfunction (KE #2068) and occurrence of abnormal vascular remodeling (AO: KE #2069).

Evidence for chemical initiation (Deposition of Energy):
It is well documented that ionizing radiation( (eg. X-rays, gamma, photons, alpha, beta, neutrons, heavy ions) leads to energy deposition on the atoms and molecules of the substrate. Many studies, have demonstrated that the type of radiation and distance from source has an impact on the pattern of energy deposition (Alloni, et al. 2014). High linear energy transfer (LET) radiation has been associated with higher-energy deposits (Liamsuwan et al., 2014) that are more densely-packed and cause more complex effects within the particle track (Hada and Georgakilas, 2008; Okayasu, 2012ab; Lorat et al., 2015; Nikitaki et al., 2016) in comparison to low LET radiation. Parameters such as mean lineal energy, dose mean lineal energy, frequency mean specific energy and dose mean specific energy can impact track structure of the traversed energy into a medium (Friedland et al., 2017). The detection of energy deposition by ionizing radiation can be demonstrated with the use of fluorescent nuclear track detectors (FNTDs). FNTDs used in conjunction with fluorescent microscopy, are able to visualize radiation tracks produced by ionizing radiation (Niklas et al., 2013; Kodaira et al., 2015; Sawakuchi and Akselrod, 2016). In addition, these FNTD chips can quantify the LET of primary and secondary radiation tracks up to 0.47 keV/um (Sawakuchi and Akselrod, 2016). This co-visualization of the radiation tracks and the cell markers enable the mapping of the radiation trajectory to specific cellular compartments, and the identification of accrued damage (Niklas et al., 2013; Kodaira et al., 2015). There are no known chemical initiators or prototypes that can mimic the MIE.

Overall assessment:
Summary of evidence (KE & KER Relationships and evidence)
The AOP is supported by high biological plausibility and moderate empirical evidence. Research, primarily from laboratory studies, has supported dose- and temporal-concordance for each KER.
Biological Plausibility
Described below is the well-established understanding of the mechanisms underlying this AOP with supporting literature. More detailed examples of the empirical data can be found in the individual entries for each KER.
It is well accepted that when energy is deposited in the cell from ionizing radiation (IR), direct damage to cellular structures can occur (Desouky et al., 2015). When traveling through a cell, IR can induce the radiolysis of water forming reactive oxygen species (ROS). Deposition of energy can also induce feedback loops of ROS production where structures and molecules damaged by ROS including the mitochondria and NADPH oxidase (NOX) further produce ROS (Mittal et al., 2014; Soloviev & Kizub, 2019). Additionally, deposited energy can directly upregulate enzymes involved in ROS and reactive nitrogen species (RNS) (collectively RONS) production (de Jager, Cockrell and Du Plessis, 2017). If reactive nitrogen species RONS production outpaces the antioxidant defense, a state of oxidative stress occurs (Fletcher et al., 2010; Slezak et al., 2017; Tahimic & Globus, 2017; Wang et al., 2019). Damage to macromolecules can occur due to oxidative stress, including strand breaks to DNA, oxidation of amino acid residues in proteins and peroxidation of lipids (Ping et al., 2020). Lipid peroxidation can induce further damage to cellular structures as a chain reaction is created by the lipid peroxidation radicals, attacking other lipids, proteins and nucleic acids (Ping et al., 2020). Consequently, oxidative stress can directly lead to multiple downstream KEs including altered signaling pathways, increased DNA strand breaks, increased pro-inflammatory mediators and altered nitric oxide (NO) levels.
DNA strand breaks in endothelial cells can be induced either directly through energy deposition or indirectly through oxidative stress. Damaged DNA or increased production of free radicals can recruit and activate the protein kinases ataxia telangiectasia mutated (ATM) and ATM/RAD3-related (ATR) (Nagane et al., 2021; Guo et al., 2010). Downstream signaling pathways involved in cell death and senescence like the p53/p21 pathway can be activated by ATM/ATR. Furthermore, DNA strand breaks induced by radiation directly or through oxidative stress can cause mutations or changes in transcription of proteins in signaling pathways (Ping et al., 2020; Schmidt-Ullrich et al., 2000). Therefore, DNA strand breaks will induce death and senescence of endothelial cells through altered signaling, resulting in endothelial dysfunction.
Oxidative stress can also induce altered stress response signaling. The effects of oxidative stress on signaling pathways occur through protein oxidation of signaling components (Ping et al., 2020; Schmidt-Ullrich et al., 2000; Valerie et al., 2007). Oxidation of cysteine and methionine residues, which are particularly sensitive to oxidation, can result in structural and functional detriments to the protein (Ping et al., 2020). RONS can influence various pathways including the Akt/PI3K/mTOR pathway, where impaired cell survival signaling can induce cellular senescence (Hassan et al., 2013; Ping et al., 2020). Additionally, inhibition of tyrosine phosphatases by ROS can increase the phosphorylation of mitogen-activated protein kinase (MAPK) pathways, resulting in various downstream effects (Schmidt-Ullrich et al., 2000; Valerie et al., 2007). A phosphorylated p53 induced by oxidative DNA damage can also activate MAPK signaling and initiates a cascade ending in apoptosis (Ashcroft et al., 1999; Gen, 2004). Through affecting cell signaling pathways, damage caused by elevated RONS affects cells beyond those that have been directly irradiated (Ramadan et al., 2021).
Excessive RONS produced by IR disrupt cellular balance and can increase pro-inflammatory mediators (Lumniczky et al., 2021; Schaue et al., 2015). Similar to activation of the immune system by damage from a pathogen, activation by oxidative stress promotes many repair mechanisms, some of which involve rapid release of pro-inflammatory cytokines (Stanojković et al., 2020). The cytokines released vary based on tissue type and radiation parameters (Di Maggio et al., 2015), but tumor necrosis factor (TNF)-α and interleukin (IL)-1 can trigger a cytokine cascade that initiates an inflammatory response (Slezak et al., 2017; Srinivasan et al., 2017). A prolonged state of inflammation in endothelial cells can lead to endothelial dysfunction (Baran et al., 2021).
Both oxidative stress and altered signaling can directly result in altered NO levels. NO is synthesized from L-arginine by the three nitric oxide synthase (NOS) enzymes, endothelial NOS (eNOS), inducible NOS (iNOS) and neuronal NOS (nNOS). ROS can directly reduce NO levels by reacting with NO to produce the RNS peroxynitrite (Deanfield et al., 2007). Furthermore, the cofactor of NOS enzymes, tetrahydrobiopterin (BH4), can be oxidized by RONS leading to inhibition of NOS dimerization, also called NOS uncoupling (Deanfield et al., 2007). Uncoupled NOS will produce superoxide instead of NO, leading to a positive feedback loop of ROS production and reduced NO (Förstermann, 2010; Förstermann & Münzel, 2006; Mitchell et al., 2019; Nagane et al., 2021; Soloviev & Kizub, 2019).
Modulation of NO through altered stress response signaling occurs through changing the activity of NOS enzymes. Phosphorylation of eNOS at Ser1177 will activate the enzyme while phosphorylation at Thr495 inhibits it (Förstermann, 2010; Nagane et al., 2021). Protein kinase B (Akt), part of the phosphoinositide 3-kinase (PI3K)/Akt pathway, can activate eNOS through phosphorylation at Ser1177 to increase NO production (Karar & Maity, 2011). In contrast, activation of the RhoA/Rho kinase (ROCK) pathway will inhibit NO production by destabilizing eNOS mRNA and preventing Ser1177 phosphorylation by Akt (Yao et al., 2010). Angiotensin II (AngII), the end product of the renin-angiotensin-aldosterone system (RAAS), is involved in both downregulating Ser1177 phosphorylation to prevent NO creation (Ding et al., 2020) and activating eNOS as a corrective measure (Millatt et al., 1999). Alterations to these pathways due to IR will result in changes in NO levels.
Each of the components of the pathway described above converge at endothelial dysfunction. Endothelial cells lining the blood vessels throughout the body are an important component for maintaining vascular homeostasis (Bonetti et al., 2003; Deanfield et al., 2007). Endothelial cells are quiescent with high levels of NO most of the time (Carmeliet & Jain, 2011). Endothelial dysfunction can occur due to prolonged activation of the endothelium, characterized by the prolonged lack of bioavailable NO, lack of endothelium-dependent vasodilation and chronic pro-thrombotic and inflammatory state (Baran et al., 2021; Bonetti et al., 2003; Deanfield et al., 2007; Krüger-Genge et al., 2019). A prolonged reduction in NO will decrease vasodilation, increase leukocyte adhesion and increase fibrous plaque formation contributing to the pro-thrombotic dysfunctional environment (Schiffrin, 2008; Senoner & Dichtl, 2019; Venkatesulu et al., 2018). Furthermore, signaling in pathways like p53/p21 or PI3K/Akt/mammalian target of rapamycin (mTOR) can induce apoptosis or premature senescence of endothelial cells as part of endothelial dysfunction due to DNA damage or oxidative stress (Borghini et al., 2013; Hughson et al., 2018; Schiffrin, 2008; Senoner & Dichtl, 2019; Soloviev & Kizub, 2019). Senescent cells have decreased levels of NO production and a pro-inflammatory secretory phenotype, which feed back to further promote endothelial dysfunction (Ungvari et al., 2013; Wang et al., 2016).
Endothelial dysfunction subsequently leads to vascular remodeling, which encompasses multiple structural changes to the vasculature. Chronic inflammation combined with impaired healing and lack of endothelium-dependent vasodilation during endothelial dysfunction increases vulnerability to damage from non-laminar flow and maladaptive repair (Sylvester et al., 2018). As compensation, vessel walls can thicken and atherosclerotic risk can increase (Hughson et al., 2018; Slezak et al., 2017; Sylvester et al., 2018). In cases of maladaptive repair of vessels, vascular remodeling can be exhibited through an increase in fibrosis (Hsu et al., 2019). The pro-thrombotic environment with increased lymphocyte adhesion induced by endothelial cell senescence can increase the likelihood of vessel occlusion, decreasing vascular density such that the corresponding increase in vascular resistance will induce remodeling as a compensatory measure (Slezak et al., 2017). Thus, increased leukocyte adhesion during endothelial dysfunction occurs early in the development of atherosclerosis (Senoner & Dichtl, 2019). Increased arterial stiffness can also occur in response to endothelial dysfunction (Boerma et al., 2015, 2016; Patel et al., 2020), with increased collagen and smooth muscle content paired with decreased elastin and degradation of the extracellular matrix (Zieman et al., 2005). The changes to the vascular structure in response to the deposition of energy are similar to a form of accelerated age-related atherosclerosis (Boerma et al., 2016; Sylvester et al., 2018; Vernice et al., 2020).
Temporal, Dose, and Incidence Concordance 
Evidence for time, dose, and incidence concordance in this AOP is moderate. It has been repeatedly shown using many study designs and systems that deposition of energy occurs immediately following irradiation, and downstream events occur at a later timepoint. Endpoints indicating oxidative stress have been observed within minutes following irradiation (Wortel et al., 2019). Studies show that oxidative stress, increased DNA strand breaks, increased pro-inflammatory mediators, and altered signaling may occur over a similar time period; however, alteration in signaling pathways, increased DNA strand breaks, and increased pro-inflammatory mediators can be observed following oxidative stress (Ramadan et al., 2020; Baselet et al., 2017; Sakata et al., 2015; Yang et al., 1998). Increases in NO levels occur in hours to weeks after irradiation (Azimzadeh et al., 2017; Sonveaux et al., 2003; Sakata et al., 2015). Then, from weeks to months following irradiation both endothelial dysfunction and vascular remodeling occur, though concordance between these events is difficult to determine, possibly due to inter-study differences in experimental design and markers used to evaluate the KEs (Yentrepalli et al., 2017; Soucy et al., 2007; Yu et al., 2011; Shen et al., 2018).
Overall, the majority of studies demonstrate that upstream KEs occur at the same or lower doses and earlier or the same time as downstream KEs. For example, endothelial cells show a dose-dependent increase in oxidative stress to X-ray irradiation at 0.1 and 5 Gy, while 0.1 Gy induced few changes in pro-inflammatory mediators with significant increases only observed at 5 Gy (Ramadan et al., 2020). Some studies also show that the upstream and downstream KEs can be observed at the same doses of radiation. For example, X-ray irradiation of mice resulted in oxidative stress, altered signaling and reduced NO levels at both 8 and 16 Gy (Azimzadeh et al., 2015). Dose concordance is not consistent across studies, but this may be due to differences in models, timepoints, and radiation types used. Many studies only measure the KEs at one dose, and thus cannot be used ot evaluate dose concordance.
A limited number of studies support incidence concordance. In these, the upstream KE demonstrates a greater change than the downstream KE following exposure to a stressor. For example, mice exposed to 18 Gy of X-rays showed a roughly 2-fold increases in both oxidative stress and pro-inflammatory markers. A 1.3-fold increase in markers for endothelial dysfunction was observed (Shen et al., 2018).
Uncertainties and inconsistencies
The evidence evaluation identifies several important uncertainties in the literature. These include lack of quantitative understanding, low-dose or chronic-exposure studies, data from female models and consistency in measurement of NO levels.
The WOE is comprised of data from a wide variety of interdisciplinary fields; consequently, experimental design was equally varied. Overall, studies did not use similar doses, radiation types, time-points, or endpoints. Since dose and type of radiation can affect biological responses, quantitative understanding of relationships could not be modeled and is therefore rated low. Additionally, most studies used single or select doses, with limited studies exploring relatively low doses (<0.5 Gy (EPRI, 2020)). Experiments evaluating changes to adjacent endpoints across a wide range of doses or time-points with the same radiation type would better support the quantitative understanding for this AOP.
There is lack of evidence using female models. Sex is an important modulating factor in cardiovascular changes and studies suggest vascular remodeling responses of astronauts can vary by sex (Hughson et al., 2016). The consequence of the general bias in clinical research (Rios et al., 2020; Yakerson, 2019) from which the current WOE draws, is the very large knowledge gap in mechanistic data using female subjects. Filling these knowledge gaps at all levels of biological organization will be an important step in stregnthening the AOP.
The evaluation of NO levels was inconsistent between studies. According to the biological plausibility, deposition of energy and subsequent oxidative stress would lead to a decrease in NO that then contributes to impaired vascular relaxation as part of endothelial dysfunction. However, primary research concludes that NO can either increase (Abdel-Magied & Shedid, 2020; Hirakawa et al., 2002; Sakata et al., 2015; Sonveaux et al., 2003) or decrease (Baker et al., 2009; Fuji et al., 2016) following irradiation. Proxy measures used to detect NO, like NOS enzyme activities or nitrite/nitrate levels, may not directly correspond to changes in NO levels. Further standardization in NO measurement and interpretation could help refine this KE.

Domain of applicability:
The empirical evidence supports that this AOP is relevant to human (Hong et al., 2013; Siamwala et al., 2010; Jiang et al., 2020; Lee, et al., 2020; Ramadan et al., 2020), rat (Hatoum et al., 2006; Soucy et al., 2010; Hong et al., 2013; Abdel-Magied & Shedid, 2019: Hasan et al., 2020), mouse (Yu et al., 2011; Coleman et al., 2015; Sofronova et al., 2015; Shen et al., 2018; Hamada et al., 2020), and rabbit (Soloviev et al., 2003, Hong et al., 2013) models. Biological plausibility suggests that events in this AOP are not sex specific; however, more studies used male models. Similarly, while biological plausibility suggests the pathway is not age-specific, most studies used adult models.

Essentiality of the key events:
The essentiality of the MIE to a downstream KE can be assessed in experimental models that include a non-irradiated control. The comparison of irradiated and non- irradiated groups has shown that the effects of downstream events are enhanced or accelerated by the deposition of energy.
The essentiality of other KEs can be determined by the impact of the manipulation of the upstream KE on the resulting downstream effects. For example, the essentiality of oxidative stress is frequently assessed through studies that use antioxidant treatments, which can decrease oxidative stress markers through decreased ROS production or strengthened antioxidant defense activity. SOD administration decreased free radicals, superoxide and peroxide, and improved endothelium-dependent vasodilation, a downstream KE, which had been previously decreased due to radiation exposure (Hatoum et al., 2006). Additionally, oxypurinol treatment inhibited xanthine oxidase (XO) enzyme, which limited the enzyme’s contribution to cardiac ROS and improved endothelium-dependent vasodilation and the recovery of vascular stiffness to control levels (Soucy et al., 2007, 2010, 2011).
The essentiality of DNA strand breaks was not assessed often in studies. One study used mesenchymal stem cell conditioned media (MSC- CM) to reduce the level of ROS-mediated DNA double-stranded breaks and observed decreases in signaling molecules including p53, Bax and cleaved caspase 3 (Huang et al., 2021).
The essentiality for altered stress response signaling KE was evaluated by studies using pathway inhibitors or conditioned media. Signaling pathways were shown to be suppressed by inhibitors such as ROCK inhibitor Y27632 and acid sphingomyelinase (ASM) inhibitor desipramine (dpm), which have demonstrated decreased apoptosis and recovered endothelium-dependent vasodilation (Soloviev & Kizub, 2019; Venkatesulu et al., 2018; Wang et al., 2016). Incubation of endothelial cells in MSC-CM was shown to increase cell signaling components, Akt and p-Akt, and decrease apoptosis (Chang et al., 2017). PI3K inhibitors, such as LY294002 and wortmannin, and angiotensin-converting enzyme inhibitor bradykinin-potentiating factor (BPF) were studied for their impact on NO levels. The increase in p-Akt and subsequently eNOS, p-eNOS and NO levels were reversed following PI3K inhibition (Shi et al., 2012; Siamwala et al., 2010). AngII and iNOS levels were returned to control following BPF treatment of irradiated groups (Hasan et al., 2020). Further studies are required for a better understanding of the changes in NO levels and endothelial dysfunction due to altered stress response signaling.
The essentiality for pro-inflammatory mediators was assessed through studies that suppress their expression. The decrease in pro-inflammatory mediators was observed following the use of TAT-Gap19 to block connexin43 hemichannels. This decrease was associated with a decrease in radiation-induced endothelial cell senescence (Ramadan et al., 2020). Additionally, mesenchymal stem cells incubated in conditioned media with therapeutic agents showed suppression of pro-inflammatory cytokines, IL-1α, IL-6 and TNF-α and decreased endothelial apoptosis (Chang et al., 2017).
Changes in abnormal vascular remodeling were evaluated through vascular structure, among other endpoints. Following hindlimb unloading, acid sphingomyelinase inhibition in the small mesenteric artery was found to reverse the changes in apoptosis and intima-media thickness (IMT) (Su et al., 2020). The inhibition of ASM can reduce ceramide production, which in turn can affect processes like apoptosis and vascular remodeling, such as the intima-media thickness (IMT) in blood vessels. Comparisons between irradiated and sham or non-irradiated control groups of various studies using animal and human models have demonstrated differences in vascular structures (Hamada et al., 2020, 2021; Sárközy et al., 2019; Shen et al., 2018; Sridharan et al., 2020; Yu et al., 2011).
| Defining Question | High | Moderate | Low
Support for Essentiality of KEs | Are downstream KEs and/or the AO prevented if an upstream KE is blocked? | Direct evidence from specifically designed experimental studies illustrating essentiality for at least one of the important KEs | Indirect evidence that sufficient modification of an expected modulating factor attenuates or augments a KE | No or contradictory experimental evidence of the essentiality of any of the KEs
MIE: KE #1689 Deposition of energy | Evidence for Essentiality of KE: High This event is difficult to test for essentiality as deposition of energy is a physical stressor and cannot be blocked/decreased using chemicals. However, studies show that control or sham-irradiated groups do not show the occurrence of downstream KEs.
KE #1392 Oxidative stress | Evidence for Essentiality of KE: High Essentiality was well supported within the literature. Antioxidant treatments using zinc oxide nanoparticles (ZNO-NP) led to recovery of antioxidant enzyme activity, decreases in DNA strand breaks, and decreases in pro-inflammatory mediators, while ZNO-NP also restored NO levels. Oxypurinol (Oxp) treatment was found to aid in the acetylcholine (ACh) vasodilation response and restore NO levels as it decreased xanthine oxidase (XO) activity and reactive oxygen species (ROS).
KE #1635 Increase, DNA strand breaks | Evidence for Essentiality of KE: Low Few studies use countermeasures to reduce the number of DNA strand breaks in cells. A few studies show that reducing DNA strand breaks induced by radiation restores signaling pathways and reduces endothelial dysfunction.
KE #1493 Increase, pro-inflammatory mediators | Evidence for Essentiality of KE: Low Essentiality of this event can be determined with countermeasures that limit the increase of pro-inflammatory mediators. Limited research does show essentiality, evidenced by a decrease in apoptosis of endothelial cells following treatment with MSC-CM, which contains angiogenic cytokines that have therapeutic potential for microvascular injury, and a decrease in endothelial cell senescence following treatment with TAT-Gap19, a connexin hemichannel blocker.
KE #2244 Altered stress response signaling | Evidence for Essentiality of KE: Moderate Essentiality of this relationship can be determined with the use of signaling molecule inhibitors. Signaling molecule inhibitors reduced downstream changes in eNOS, NO, p-Akt, angiotensin II (AngII) and aldosterone following stressors such as irradiation and altered gravity. Inhibitors also prevented impaired contractile response and decreased apoptosis in the arterial endothelium.
KE #2067 Altered, NO levels | Evidence for Essentiality of KE: Moderate The evidence for essentiality of this KE can be determined by using countermeasures that limit changes in NO levels, such as Oxp, L-NA (NOS inhibitor), AG (iNOS inhibitor), DAHP (Gch1 inhibitor) and losartan (AT1 receptor antagonist). Use of these countermeasures reduced NOS levels and decreased the ratio of couple-to-uncoupled eNOS. Endothelial relaxation increased after Oxp and losartan treatment after microgravity exposure, while relaxation decreased in the presence of DAHP, L-NA and AG. When treated with these countermeasures following radiation or microgravity, changes to NO were limited or restored and as a result, endothelial dysfunction was limited.
KE #2068 Increase, endothelial dysfunction | Evidence for Essentiality of KE: Moderate The essentiality of endothelial dysfunction leading to vascular remodeling is moderately supported within literature. Oxp treatment, an XO inhibitor, restored vasodilator response and reduced vascular stiffness following irradiation. Both dpm and DOX decreased apoptosis and reduced Caspase-3 protein expression. Ceramide treatment following microgravity was found to return proliferation to control levels and increase apoptosis.

Weight of evidence:
| Defining Question | High | Moderate | Low
Review of Biological Plausibility for the KER | Is there a mechanistic (structural or functional) relationship between the upstream KE and downstream KE consistent with established biological knowledge | The relationship is well understood based on extensive previous documentation and has an established mechanistic basis and broad acceptance | The KER is plausible based on an analogy to accepted biological relationships but scientific understanding is not completely established | There is empirical support for a statistical association between KEs but structural or functional relationship between them is not understood
Deposition of energy (MIE: KE #1686) leads to oxidative stress (KE #1392) | Evidence for Biological Plausibility of KER: High Deposition of energy onto the water and biological components of a cell creates ROS, and as ROS production outpaces the cell’s antioxidant defense system, oxidative stress is induced. Both ROS production and subsequent oxidative stress have been extensively studied and the mechanisms are well described in numerous review articles across many biological systems.
Deposition of energy (MIE: KE #1686) leads to increase, DNA strand breaks (KE #1635) | Evidence for Biological Plausibility of KER: High The deposition of energy onto the DNA molecule will directly cause single- or double-strand breaks in the DNA. Deposited energy can induce chemical modifications to the phosphodiester backbone of both strands of the DNA, possibly resulting in breaks in one or both strands.
Oxidative stress (KE #1392) leads to increase, DNA strand breaks (KE #1635) | Evidence for Biological Plausibility of KER: High Increased ROS during oxidative stress can result in the oxidation of bases on the DNA strand, triggering base excision repair, which removes the oxidized bases. When multiple bases in close proximity are removed, the repair efforts cause strain which can lead to strand breaks.
Increase, DNA strand breaks (KE #1635) leads to altered stress response signaling (KE #2244) | Evidence for Biological Plausibility of KER: High Strand breaks induce the recruitment of the kinases ataxia-telangiectasia mutated (ATM) and ATM/RAD3-related (ATR). ATM and ATR can subsequently phosphorylate multiple downstream signaling molecules. High levels of DNA strand breaks can increase the recruitment of ATM and ATR, leading to greater activation of pathways like the p53/p21 pathway and subsequently greater downstream effects.
Oxidative stress (KE #1392) leads to increase, pro-inflammatory mediators (KE #1493) | Evidence for Biological Plausibility of KER: High Excess ROS during oxidative stress damages cellular structures and thus activates the immune system and repair mechanisms, many of which involve release of pro-inflammatory mediators. Cells involved with host-defense can themselves also produce ROS, further exacerbating the state of oxidative stress. The biological plausibility of the linkage between oxidative stress and increases in pro-inflammatory mediators is highly supported in literature.
Oxidative stress (KE #1392) leads to altered stress response signaling (KE #2244) | Evidence for Biological Plausibility of KER: High Oxidative stress can alter signaling pathways both directly and indirectly. Directly, oxidative stress conditions can lead to oxidation of amino acid residues. This can cause conformational changes, protein expansion, and protein degradation, leading to changes in the activity and level of signaling proteins. Oxidation of key functional amino acids can also alter the activity of signaling proteins, resulting in downstream alterations in signaling pathways. Indirectly, oxidative stress can damage DNA causing changes in the expression of signaling proteins as well as the activation of DNA damage response signaling. The mechanisms of this relationship are widely accepted.
Oxidative stress (KE #1392) leads to increase, endothelial dysfunction (KE #2068) | Evidence for Biological Plausibility of KER: High ROS can interact with NO, taking a vasodilator crucial for endothelial function and turning it into peroxynitrite, a RNS that further contributes to oxidative stress. Furthermore, cellular senescence, inhibition of vasodilation, induced inflammatory environments and cellular apoptosis are all part of endothelial dysfunction that can be indirectly caused by oxidative stress.
Increase, pro-inflammatory mediators (KE #1493) leads to increase, endothelial dysfunction (KE #2068) | Evidence for Biological Plausibility of KER: High Inflammation provides a protective effect to the endothelium but prolonged or repeated exposure to a stressor can exhaust this, leading to senescence or apoptosis in endothelial cells and subsequent leading to endothelial dysfunction. This endothelial dysfunction can also manifest as a dysregulation of vasodilation. Prolonged inflammation is a widely accepted component in the development of endothelial dysfunction.
Altered stress response signaling (KE #2244) leads to increase, endothelial dysfunction (KE #2068) | Evidence for Biological Plausibility of KER: High Signaling pathways including the PI3K/Akt/mTOR, RhoA-Rho-kinase, ASM/cer pathway, and the p53-p21 pathway have downstream effects on endothelial apoptosis, premature endothelial cell senescence and cytoskeletal proteins to impair contraction, indicators of endothelial dysfunction.
Increase, endothelial dysfunction (KE #2068) leads to occurrence,abnormal vascular remodeling (AO: KE #2069) | Evidence for Biological Plausibility of KER: High Key components of endothelial dysfunction include deficiency in bioavailable NO, impaired vasodilation, inflamed endothelium and prothrombotic environment. These events can ultimately lead to vascular remodeling to compensate for decreased capillary and vascular density and increased vascular resistance. Regional pressure changes in vessels due to microgravity can also result in regional changes to vascular structure.
Deposition of energy (MIE: KE #1686) leads to increase, endothelial dysfunction (KE #2068) | Evidence for Biological Plausibility of KER: High Irradiation can cause cellular and tissue level markers of endothelial dysfunction. Following prolonged exposure to radiation, the protective effect of the endothelium can become exhausted and lead to endothelial dysfunction. Consequently, endothelial cells may lose their integrity and become senescent or apoptotic via alterations to signaling pathways, leading to endothelial dysfunction evidenced by dysregulation of vasodilation. Endothelial dysfunction is commonly considered a hallmark for the development of various cardiovascular pathologies.
Deposition of energy (MIE: KE #1686) leads to occurrence, abnormal vascular remodeling (AO: KE #2069) | Evidence for Biological Plausibility of KER: High Radiation can accelerate the natural processes of vascular remodeling related to aging. An increase in ROS, produced by IR, can reduce NO bioavailability, leading to endothelial dysfunction and vascular stiffness. In addition, the low level of inflammation during early stages of radiation leads to inhibition of tissue and vessel recovery, and later results in intimal thickening and vascular remodeling. Changes in vessel composition, such as collagen content, may also occur from energy deposition and affect vascular remodeling.
Deposition of energy (MIE: KE#1686) leads to altered, NO levels (KE #2067) | Evidence for Biological Plausibility of KER: High NO is produced by NOS enzymes or by the reduction of nitrite to NO. Deposition of energy can interfere with this process in several ways. Radiolysis of water forms ROS that interacts with NO to produce peroxynitrite which reduces NO bioavailability. ROS can also cause NOS uncoupling, which can reduce NO levels. In contrast, NO can also increase as a result of IR through activation of iNOS during oxidative stress. IR can also influence various signaling pathways that control NO levels, causing radiation to indirectly affect NO levels.
Oxidative stress (KE #1392) leads to altered, NO levels (KE #2067) | Evidence for Biological Plausibility of KER: High It is thought that excessive ROS production can lead to altered NO bioavailability both through direct interaction and indirectly through decreasing its production. Elevated O2- can interact with NO converting it to peroxynitrite leading to decreased bioavailability. ROS can also oxidize the eNOS cofactor BH4, causing eNOS uncoupling inhibiting NO production. Electron leakage in uncoupled eNOS produces additional ROS, exacerbating the state of oxidative stress.
Altered stress response signaling (KE #2244) leads to altered, NO levels (KE #2067) | Evidence for Biological Plausibility of KER: High Various pathways are well known to influence NO levels. Some well-studied examples include the PI3K/Akt pathway, the RhoA/ROCK pathway, the RAAS pathway and the acidic sphingomyelinase/ceramide pathway. The PI3K/Akt, RhoA/ROCK and RAAS pathways and their components are involved in the phosphorylation of various eNOS residues affecting the enzymes activation. The activation or deactivation of eNOS affects the levels of NO production. In contrast, the acidic sphingomyelinase/ceramide pathway can activate NADPH oxidase (NOX), leading to the production of ROS that goes on to scavenge NO decreasing its bioavailability.
Altered, NO levels (KE #2067) leads to increase, endothelial dysfunction (KE #2068) | Evidence for Biological Plausibility of KER: High Lack of bioavailable NO is considered one of the key drivers of endothelial dysfunction. Under normal conditions NO binds with soluble guanylyl cyclase (sGC) creating cGMP and cAMP to activate cellular kinase cascades and Ca2+-dependent vasodilation through smooth-muscle relaxation. Lack of bioavailable NO interrupts this process, reducing the relaxation of smooth muscle cells and dilation of the blood vessels. In contrast, an increase in NO combined with simultaneous excessive ROS can drive cellular senescence through increased peroxynitrite formation. Prolonged impaired vasodilation and elevated premature endothelial cell senescence are important characteristics of endothelial dysfunction.

Known modulating factors:
In addition to drugs and treatments that modulate individual relationships, there are a variety of factors that modulate the overall progression of CVD and related abnormalvascular remodeling.
Genetics and heritable traits are the basis for individual predisposition and CVD risk; indeed, traits associated with heart disease are associated with genetics and are heritable. For example, baseline vascular stiffness, carotid intima-medial thickness (CIMT) and coronary calcification are in part hereditary and vary between ethnicities (Berk & Korshunov, 2006; Winham et al., 2014). Furthermore, how CVD manifests also differs between biological sexes. For example, men have higher age-adjusted mortality rates for coronary heart disease while the women living with CVD and dying of stroke outnumber men (Mosca et al., 2011). The genetic component of sex also plays a role, with polymorphisms of genes related to adverse cardiac remodeling found on the Y chromosome and X chromosome inactivation being linked to remodeling (Berk & Korshunov, 2006). Overall, sex plays a role in both predisposition for CVD risk and the form in which adverse cardiovascular effects progress.
Age is an additional well-established risk factor. Natural aging of the cardiovascular system leads to structural changes like increased arterial stiffness, wall thickening and decreased endothelial function (North & Sinclair, 2012; Zieman et al., 2005). With aging also comes changes to sex-hormone levels further modulating CVD risk and progression (Kessler et al., 2019; Mosca et al., 2011; Rodgers et al., 2019; Winham et al., 2014). Some radiation induced vascular changes have been compared to accelerated versions of the natural aging process (Boerma et al., 2016; EPRI, 2020). The age at which radiation exposure occurs also plays a role in the eventual outcomes, with younger age of exposure leading to elevated risk of radiation induced CVD (Belzile-Dugas & Eisenberg, 2021; Yang et al., 2021).
Finally, lifestyle factors contribute to the risk for CVD. In fact, positive modifications to lifestyle are sometimes considered the most impactful prevention strategy for CVD (Chiuve et al., 2006). Poor diet, inadequate physical activity, smoking and adiposity are linked with downstream risk factors like high blood pressure, elevated cholesterol and perturbations of glucose-insulin homeostasis (Mozaffarian et al., 2008). Several measures such as income level, educational attainment, employment status and neighborhood socioeconomic factors can be predictive of CVD risk (Schultz et al., 2018). Importantly, health and fitness requirements for astronauts leads to a cohort subject to the healthy worker effect (Chowdhury et al., 2017) and can serve to reduce the occurrence of CVD potentially masking adverse effects of workplace hazards.
Modulating Factor | Influence or Outcome | KER(s) involved
Genetic | Baseline vascular stiffness and intima thickness can vary by individual. This can affect how radiation influences these parameters. | Deposition of energy leading to abnormal vascular remodeling Endothelial dysfunction leading to abnormal vascular remodeling
Age | Older age can increase baseline vascular stiffness and intima thickness and decrease endothelial function. Younger age at radiation exposure leads to an elevated risk of CVD. | Deposition of energy leading to oxidative stress Deposition of energy leading to endothelial dysfunction Deposition of energy leading to abnormal vascular remodeling Endothelial dysfunction leading to abnormal vascular remodeling
Sex | Sex can have various influences on CVD. For example, men have higher age-adjusted mortality rates for coronary heart disease while the women dying from a stroke outnumber men. | Deposition of energy leading to abnormal vascular remodeling Endothelial dysfunction leading to abnormal vascular remodeling
Diet and smoking | Linked with high blood pressure, elevated cholesterol and perturbations of glucose-insulin homeostasis. | Deposition of energy to abnormal vascular remodeling